Curated chemical-gene interactions, Comparative Toxicogenomics Database
Organism: Rattus norvegicus

The compound results in decreased expression of mRNA:
- Ptger3, Ptger4 (PMID 18287210)

The compound results in increased expression of mRNA:
- Ptges, Ptgs2 (PMID 18287210)

Compound: N-((4-(5,9-diethoxy-6-oxo-6,8-dihydro-7H-pyrrolo(3,4-g)quinolin-7-yl)-3-methylbenzyl)sulfonyl)-2-(2-methoxyphenyl)acetamide (MeSH C528911)
